Receptor: Fzd1+Lrp6
Organism: Mus musculus

Ligands in cell-cell communication lists:
1. Wnt1 (Proto-oncogene Wnt-1): listed by CellChatDB v2, LIANA mouse consensus; WNT signalling; secreted signaling; KEGG: mmu04310; PMID 23209147
2. Wnt10a (Protein Wnt-10a): listed by CellChatDB v2, LIANA mouse consensus; WNT signalling; secreted signaling; KEGG: mmu04310; PMID 23209147
3. Wnt10b (Protein Wnt-10b): listed by CellChatDB v2, LIANA mouse consensus; WNT signalling; secreted signaling; KEGG: mmu04310; PMID 23209147
4. Wnt16 (Protein Wnt-16): listed by CellChatDB v2, LIANA mouse consensus; WNT signalling; secreted signaling; KEGG: mmu04310; PMID 23209147
5. Wnt2 (Protein Wnt-2): listed by CellChatDB v2, LIANA mouse consensus; WNT signalling; secreted signaling; KEGG: mmu04310; PMID 23209147
6. Wnt2b (Protein Wnt-2b): listed by CellChatDB v2, LIANA mouse consensus; WNT signalling; secreted signaling; KEGG: mmu04310; PMID 23209147
7. Wnt3 (Proto-oncogene Wnt-3): listed by CellChatDB v2, LIANA mouse consensus; WNT signalling; secreted signaling; KEGG: mmu04310; PMID 23209147
8. Wnt3a (Protein Wnt-3a): listed by CellChatDB v2, LIANA mouse consensus; WNT signalling; secreted signaling; KEGG: mmu04310; PMID 23209147
9. Wnt4 (Protein Wnt-4): listed by CellChatDB v2, LIANA mouse consensus; WNT signalling; secreted signaling; KEGG: mmu04310; PMID 23209147
10. Wnt6 (Protein Wnt-6): listed by CellChatDB v2, LIANA mouse consensus; WNT signalling; secreted signaling; KEGG: mmu04310; PMID 23209147
11. Wnt7a (Protein Wnt-7a): listed by CellChatDB v2, LIANA mouse consensus; WNT signalling; secreted signaling; KEGG: mmu04310; PMID 23209147
12. Wnt7b (Protein Wnt-7b): listed by CellChatDB v2, LIANA mouse consensus; WNT signalling; secreted signaling; KEGG: mmu04310; PMID 23209147
13. Wnt8a (Protein Wnt-8a): listed by CellChatDB v2, LIANA mouse consensus; WNT signalling; secreted signaling; KEGG: mmu04310; PMID 23209147
14. Wnt8b (Protein Wnt-8b): listed by CellChatDB v2, LIANA mouse consensus; WNT signalling; secreted signaling; KEGG: mmu04310; PMID 23209147
15. Wnt9a (Protein Wnt-9a): listed by CellChatDB v2, LIANA mouse consensus; WNT signalling; secreted signaling; KEGG: mmu04310; PMID 23209147
16. Wnt9b (Protein Wnt-9b): listed by CellChatDB v2, LIANA mouse consensus; WNT signalling; secreted signaling; KEGG: mmu04310; PMID 23209147
17. Wnt5b (Protein Wnt-5b): listed by LIANA mouse consensus